L-lysine biosynthesis via DAP pathway in Desulforudis audaxviator (strain MP104C)

Class: Amino-acid biosynthesis

Sub-pathway: (S)-tetrahydrodipicolinate from L-aspartate
Step 3 of 4: 4-hydroxy-tetrahydrodipicolinate synthase, gene dapA (Daud_0946), UniProt B1I383, EC 4.3.3.7
  L-aspartate 4-semialdehyde + pyruvate = (2S,4S)-4-hydroxy-2,3,4,5-tetrahydrodipicolinate + H2O + H(+) [RHEA:34171]
  Location: Cytoplasm
  Evidence for the pathway: by sequence model

Sub-pathway: LL-2,6-diaminopimelate from (S)-tetrahydrodipicolinate (aminotransferase route)
Step 1 of 1: LL-diaminopimelate aminotransferase, gene dapL (Daud_1603), UniProt B1I544, EC 2.6.1.83
  (2S,6S)-2,6-diaminopimelate + 2-oxoglutarate = (S)-2,3,4,5-tetrahydrodipicolinate + L-glutamate + H2O + H(+) [RHEA:23988]
  Cofactors: pyridoxal 5'-phosphate
  Function: Involved in the synthesis of meso-diaminopimelate (m-DAP or DL-DAP), required for both lysine and peptidoglycan biosynthesis. Catalyzes the direct conversion of tetrahydrodipicolinate to LL-diaminopimelate.
  Evidence for the pathway: by sequence model

Sub-pathway: DL-2,6-diaminopimelate from LL-2,6-diaminopimelate
Step 1 of 1: Diaminopimelate epimerase, gene dapF (Daud_1604), UniProt B1I545, EC 5.1.1.7
  (2S,6S)-2,6-diaminopimelate = meso-2,6-diaminopimelate [RHEA:15393]
  Location: Cytoplasm
  Evidence for the pathway: by sequence model
